Organism: Arabidopsis thaliana
Source: PlantGSEA

Genes (11):
ARR15, ARR3, ARR4, ARR6, ARR7, ARR9, RR16, RR17, RR22, RR3, RR5

Gene list: RESPONSE_REGULATOR_RESPONSE_REGULATOR:_A-_TYPE
Response Regulator ,Response Regulator: A- Type
Collection: other
